Ortholog: microRNA 202
KEGG ortholog K17149
Symbol: MIR202

## Functional classification
  KEGG Orthology (KO) > Brite Hierarchies > Protein families: signaling and cellular processes > Exosome
  KEGG Orthology (KO) > Brite Hierarchies > RNA family > Non-coding RNAs
  Exosome > Exosomal RNA > Exosomal RNA of ovarian cancer cells
  Non-coding RNAs > Small non-coding RNA > Micro RNA

## Genes in model organisms
  Homo sapiens (human): MIR202
  Mus musculus (house mouse): Mir202
  Rattus norvegicus (rat): Mir202
  Danio rerio (zebrafish): mir202

## References
  Hoffman AE et al. Targetome profiling, pathway analysis and genetic association study implicate miR-202 in lymphomagenesis. Cancer Epidemiol Biomarkers Prev 22:327-36 (2013) PMID:23334589
